MNXR168709: L-allo-isoleucine--holo-[CmaA peptidyl-carrier protein] ligase

Reaction: L-alloisoleucyl-[CmaA peptidyl-carrier protein] (MNXM1090292) + diphosphate (MNXM11) + AMP (MNXM728294) = holo-[CmaA peptidyl-carrier protein] (MNXM1090293) + ATP (MNXM3) + L-alloisoleucine (MNXM59280)
Not balanced or not checked.
EC numbers: 6.2.1.46 (L-allo-isoleucine--holo-[CmaA peptidyl-carrier protein] ligase)

The same reaction in each source database:
- Rhea 45624: L-alloisoleucine + holo-[CmaA peptidyl-carrier protein] + ATP = L-alloisoleucyl-[CmaA peptidyl-carrier protein] + AMP + diphosphate
